POLR2E: pathway-derived functional interactions
Reactome functional interaction network. Organism: Homo sapiens.

- POLR2E acts on [activation, catalysis, inhibition, same complex, same reaction, shared input] H3-3A, H4C1.
- POLR2E acts on [catalysis, same complex, shared input] ACIN1, AQR, BCAS2, BUD13, BUD31, C9ORF78, CACTIN, CASC3, CCAR1, CCDC12, CDC40, CDC5L, CHERP, CRNKL1, CTNNBL1, CWC15, CWC22, CWC25, CWC27, DDX41, DDX42, DDX46, DHX16, DHX35, DHX38, DHX8, DNAJC8, EIF4A3, ELL2, ELL3, FAM32A, FAM50A, GPATCH1, GPKOW, GTF2A1, GTF2A2, GTF2B, GTF2E1, GTF2E2, HSPA8, ICE1, ICE2, INTS1, INTS10, INTS11, INTS12, INTS13, INTS14, INTS2, INTS3, INTS4, INTS5, INTS6, INTS7, INTS8, INTS9, ISY1, LENG1, MAGOH, MAGOHB, MFAP1, NABP1, NABP2, NKAP, NSRP1, PHF5A, PLRG1, PNN, PPIE, PPIG, PPIL1, PPIL2, PPIL3, PPIL4, PPP1R8, PPWD1, PRCC, PRKRIP1, PRPF18, PRPF19, PRPF38A, PUF60, RBM17, RBM22, RBM5, RBM8A, RBMX2, RNF113A, RNPS1, RPS27A, SAP18, SDE2, SF3A1, SF3A2, SF3A3, SF3B1, SF3B2, SF3B3, SF3B4, SF3B5, SF3B6, SLU7, SMNDC1, SNIP1, SNRPA1, SNRPB2, SNRPN, SNW1, STEEP1, SYF2, TAF1, TAF10, TAF11, TAF12, TAF13, TAF15, TAF1L, TAF2, TAF3, TAF4, TAF4B, TAF5, TAF6, TAF7, TAF9, TAF9B, TBP, TCERG1, U2SURP, UBA52, UBB, UBC, UBL5, UPF3B, WBP4, WDR70, XAB2, YJU2, ZC3H8, ZMAT2, ZNF830.
- POLR2E acts on [catalysis, shared input] CWF19L2, GCFC2, TFIP11.
- POLR2E acts on and is acted on by [activation, catalysis, same complex, same reaction, shared input] H3C1, H3C15.
- POLR2E acts on and is acted on by [activation, catalysis, same complex, shared input] ELL.
- POLR2E acts on and is acted on by [catalysis, same complex, same reaction, shared input] POLR2A, POLR2B, POLR2C, POLR2D, POLR2F, POLR2G, POLR2H, POLR2I, POLR2J, POLR2K, POLR2L.
- POLR2E acts on and is acted on by [catalysis, same complex, shared input] CCNH, CDK7, DHX15, ERCC2, ERCC3, GTF2F1, GTF2F2, GTF2H1, GTF2H2, GTF2H3, GTF2H4, GTF2H5, MNAT1, PQBP1, SNRPB, SNRPD1, SNRPD2, SNRPD3, SNRPE, SNRPF, SNRPG, WBP11.
- POLR2E acts on and is inhibited (-) by [activation, inhibition, same complex, same reaction, shared input] EGR2.
- POLR2E acts on and is inhibited (-) by [activation, inhibition] HOXB3.
- POLR2E is acted on by [activation, same complex, shared input] SUPT4H1, SUPT5H.
- POLR2E is acted on by [activation, same complex] PCF11.
- POLR2E is acted on by [activation] CBX3, GSK3B, HOXA1, MYBL1, NFIA, NFIB, NFIC, NFIX, SSB, SSU72.
- POLR2E is acted on by [catalysis, same complex, same reaction, shared input] ASH2L, DPY30, KDM6A, KMT2C, KMT2D, NCOA6, PAGR1, PAXIP1, RBBP5, WDR5.
- POLR2E is acted on by [catalysis, same complex, shared input] CCNK, CCNT1, CCNT2, CDK9, CTDP1.
- POLR2E is acted on by [catalysis] LIG1, LIG3, METTL14, METTL3, WTAP, XRCC1.
- POLR2E is acted on by [expression control] MYC.
- POLR2E is functionally linked, without direction, to [activation, inhibition, same complex, shared input] ESRP1, ESRP2, HNRNPA1, HNRNPF, HNRNPH1, HNRNPM, PTBP1, RBFOX2, TIA1, TIAL1.
- POLR2E is functionally linked, without direction, to [same complex, same reaction, shared input] EP300, HOXB1, MEIS1, NCOA3, PBX1, PKNOX1, RARA, RARG, RXRA.
- POLR2E is functionally linked, without direction, to [same complex, shared input] AFF4, AGO1, AGO2, ALYREF, BAZ1B, BDP1, BRF1, BRF2, CAVIN1, CDC73, CDK12, CREBBP, CTCF, CTR9, CUL4A, CUL4B, DDB1, DDX21, DDX23, DDX39B, DDX5, DEK, DHX9, EAF1, EAF2, EFTUD2, ELOA, ELOA2, ELOB, ELOC, ERCC1, ERCC4, ERCC5, ERCC6, ERCC8, ESR1, FUS, GTF3A, GTF3C1, GTF3C2, GTF3C3, GTF3C4, GTF3C5, GTF3C6, HNRNPA2B1, HNRNPA3, HNRNPC, HNRNPD, HNRNPH2, HNRNPK, HNRNPL, HNRNPR, HNRNPU, HTATSF1, IK, IWS1, KAT2A, KAT2B, LEO1, LSM2, LSM3, LSM4, LSM5, LSM6, LSM7, LSM8, LUC7L3, MAFB, MLLT1, MLLT3, MTREX, MYBBP1A, MYO1C, NCBP1, NCBP2, NELFA, NELFB, NELFCD, NELFE, PAF1, PAX6, PCBP1, PCBP2, PCNA, PDCD7, PHAX, POLD1, POLD2, POLD3, POLD4, POLK, POLR1A, POLR1B, POLR1C, POLR1D, POLR1E, POLR1F, POLR1G, POLR1H, POU2F1, POU2F2, PPIH, PRP4K, PRPF3, PRPF31, PRPF4, PRPF40A, PRPF6, PRPF8, RARB, RBM10, RBM25, RBM39, RBM42, RBM7, RBMX, RBX1, RFC1, RFC2, RFC3, RFC4, RFC5, RNGTT, RNMT, RNPC3, RPA1, RPA2, RPA3, RPAP2, RPRD1A, RPRD1B, RPRD2, RRN3, RTF1, SART1, SF1, SKIC8, SMARCA5, SMU1, SNAPC1, SNAPC2, SNAPC3, SNAPC4, SNAPC5, SNRNP200, SNRNP25, SNRNP27, SNRNP35, SNRNP40, SNRNP48.
- POLR2E is functionally linked, without direction, to [same complex, shared input] SNRNP70, SNRPA, SNRPC, SNU13, SP1, SRRM1, SRRM2, SRRT, SRSF1, SRSF10, SRSF11, SRSF12, SRSF2, SRSF3, SRSF4, SRSF5, SRSF6, SRSF7, SRSF8, SRSF9, SSRP1, SUGP1, SUPT16H, SUPT6H, TAF1A, TAF1B, TAF1C, TAF1D, TAF8, TCEA1, TRA2B, TTF1, TXNL4A, U2AF1, U2AF1L4, U2AF2, UBTF, USP39, USP7, UVSSA, XPA, YBX1, YY1, ZCRB1, ZMAT5, ZNF143, ZRSR2.
- POLR2E is functionally linked, without direction, to [same complex] CD2BP2, CLP1, CPSF1, CPSF2, CPSF3, CPSF4, CPSF6, CPSF7, CRCP, CSTF1, CSTF2, CSTF2T, CSTF3, ELAVL1, ELAVL2, FIP1L1, HNRNPA0, HNRNPUL1, JUN, NUDT21, PABPN1, PAPOLA, POLR3A, POLR3B, POLR3C, POLR3D, POLR3E, POLR3F, POLR3G, POLR3GL, POLR3H, POLR3K, SYMPK, WDR33.
- POLR2E is functionally linked, without direction, to [same reaction] CNOT6, CNOT9, PIAS2, ZNF335.
- POLR2E is functionally linked, without direction, to [shared input] ACTB, AJUBA, COPS2, COPS3, COPS4, COPS5, COPS6, COPS7A, COPS7B, COPS8, EED, EZH2, GPS1, HDAC3, NCOR1, PCGF2, RBBP4, RBBP7, SUZ12.
- POLR2E is inhibited by (-) [inhibition] ACD, ATRX, DAXX, POT1, TERF1, TERF2, TERF2IP, TINF2.